L-methionine biosynthesis via de novo pathway in Psychroflexus torquis (strain ATCC 700755 / CIP 106069 / ACAM 623)

Class: Amino-acid biosynthesis

Sub-pathway: O-acetyl-L-homoserine from L-homoserine
Step 1 of 1: Homoserine O-acetyltransferase, gene metXA (P700755_001339), UniProt K4ICC9, EC 2.3.1.31
  L-homoserine + acetyl-CoA = O-acetyl-L-homoserine + CoA [RHEA:13701] PMID:28581482
  Location: Cytoplasm
  Function: Transfers an acetyl group from acetyl-CoA to L-homoserine, forming acetyl-L-homoserine.
  Evidence for the pathway: by sequence model
